A drug

## Properties
Formula: C14H10Br3NO2
Exact mass: 460.8262
Mol weight: 463.95

## Efficacy
Disinfectant

This drug is Bensalan (USAN/INN).
KEGG drug D03081

## Cross-references
CAS: 15686-76-7
PubChem: 17397236
LigandBox: D03081
NIKKAJI: J8.995H
